Organism: Bos taurus

Pathways
Cardiolipin Biosynthesis CL(18:0/22:6(4Z,7Z,10Z,13Z,16Z,19Z)/18:2(9Z,12Z)/22:6(4Z,7Z,10Z,13Z,16Z,19Z)) (SMP0078592); Cardiolipin Biosynthesis CL(18:0/22:6(4Z,7Z,10Z,13Z,16Z,19Z)/20:4(5Z,8Z,11Z,14Z)/18:0) (SMP0078593); Cardiolipin Biosynthesis CL(18:0/22:6(4Z,7Z,10Z,13Z,16Z,19Z)/20:4(5Z,8Z,11Z,14Z)/20:4(5Z,8Z,11Z,14Z)) (SMP0078594); Cardiolipin Biosynthesis CL(18:0/22:6(4Z,7Z,10Z,13Z,16Z,19Z)/20:4(5Z,8Z,11Z,14Z)/22:6(4Z,7Z,10Z,13Z,16Z,19Z)) (SMP0078595); Cardiolipin Biosynthesis CL(18:0/22:6(4Z,7Z,10Z,13Z,16Z,19Z)/22:5(4Z,7Z,10Z,13Z,16Z)/18:0) (SMP0078596); Cardiolipin Biosynthesis CL(18:0/22:6(4Z,7Z,10Z,13Z,16Z,19Z)/22:5(4Z,7Z,10Z,13Z,16Z)/22:5(4Z,7Z,10Z,13Z,16Z)) (SMP0078597); Cardiolipin Biosynthesis CL(18:0/22:6(4Z,7Z,10Z,13Z,16Z,19Z)/22:5(4Z,7Z,10Z,13Z,16Z)/22:5(7Z,10Z,13Z,16Z,19Z)) (SMP0078598); Cardiolipin Biosynthesis CL(18:0/22:6(4Z,7Z,10Z,13Z,16Z,19Z)/22:5(4Z,7Z,10Z,13Z,16Z)/22:6(4Z,7Z,10Z,13Z,16Z,19Z)) (SMP0078599); Cardiolipin Biosynthesis CL(18:0/22:6(4Z,7Z,10Z,13Z,16Z,19Z)/22:5(7Z,10Z,13Z,16Z,19Z)/18:0) (SMP0078600); Cardiolipin Biosynthesis CL(18:0/22:6(4Z,7Z,10Z,13Z,16Z,19Z)/22:5(7Z,10Z,13Z,16Z,19Z)/22:5(4Z,7Z,10Z,13Z,16Z)) (SMP0078601); Cardiolipin Biosynthesis CL(18:0/22:6(4Z,7Z,10Z,13Z,16Z,19Z)/22:5(7Z,10Z,13Z,16Z,19Z)/22:5(7Z,10Z,13Z,16Z,19Z)) (SMP0078602); Cardiolipin Biosynthesis CL(18:0/22:6(4Z,7Z,10Z,13Z,16Z,19Z)/22:5(7Z,10Z,13Z,16Z,19Z)/22:6(4Z,7Z,10Z,13Z,16Z,19Z)) (SMP0078603); Cardiolipin Biosynthesis CL(18:0/22:6(4Z,7Z,10Z,13Z,16Z,19Z)/22:6(4Z,7Z,10Z,13Z,16Z,19Z)/16:0) (SMP0078604); Cardiolipin Biosynthesis CL(18:0/22:6(4Z,7Z,10Z,13Z,16Z,19Z)/22:6(4Z,7Z,10Z,13Z,16Z,19Z)/16:1(9Z)) (SMP0078605); Cardiolipin Biosynthesis CL(18:0/22:6(4Z,7Z,10Z,13Z,16Z,19Z)/22:6(4Z,7Z,10Z,13Z,16Z,19Z)/18:0) (SMP0078606); Cardiolipin Biosynthesis CL(18:0/22:6(4Z,7Z,10Z,13Z,16Z,19Z)/22:6(4Z,7Z,10Z,13Z,16Z,19Z)/18:1(11Z)) (SMP0078607); Cardiolipin Biosynthesis CL(18:0/22:6(4Z,7Z,10Z,13Z,16Z,19Z)/22:6(4Z,7Z,10Z,13Z,16Z,19Z)/18:1(9Z)) (SMP0078608); Cardiolipin Biosynthesis CL(18:0/22:6(4Z,7Z,10Z,13Z,16Z,19Z)/22:6(4Z,7Z,10Z,13Z,16Z,19Z)/18:2(9Z,12Z)) (SMP0078609); Cardiolipin Biosynthesis CL(18:0/22:6(4Z,7Z,10Z,13Z,16Z,19Z)/22:6(4Z,7Z,10Z,13Z,16Z,19Z)/20:4(5Z,8Z,11Z,14Z)) (SMP0078610); Cardiolipin Biosynthesis CL(18:0/22:6(4Z,7Z,10Z,13Z,16Z,19Z)/22:6(4Z,7Z,10Z,13Z,16Z,19Z)/22:5(4Z,7Z,10Z,13Z,16Z)) (SMP0078611); Cardiolipin Biosynthesis CL(18:0/22:6(4Z,7Z,10Z,13Z,16Z,19Z)/22:6(4Z,7Z,10Z,13Z,16Z,19Z)/22:5(7Z,10Z,13Z,16Z,19Z)) (SMP0078612); Cardiolipin Biosynthesis CL(18:0/22:6(4Z,7Z,10Z,13Z,16Z,19Z)/22:6(4Z,7Z,10Z,13Z,16Z,19Z)/22:6(4Z,7Z,10Z,13Z,16Z,19Z)) (SMP0078613); Cardiolipin Biosynthesis CL(18:1(11Z)/16:0/18:1(11Z)/16:0) (SMP0078614); Cardiolipin Biosynthesis CL(18:1(11Z)/16:0/18:1(11Z)/16:1(9Z)) (SMP0078615); Cardiolipin Biosynthesis CL(18:1(11Z)/16:0/18:1(11Z)/18:0) (SMP0078616); Cardiolipin Biosynthesis CL(18:1(11Z)/16:0/18:1(11Z)/18:1(11Z)) (SMP0078617); Cardiolipin Biosynthesis CL(18:1(11Z)/16:0/18:1(11Z)/18:1(9Z)) (SMP0078618); Cardiolipin Biosynthesis CL(18:1(11Z)/16:0/18:1(11Z)/18:2(9Z,12Z)) (SMP0078619); Cardiolipin Biosynthesis CL(18:1(11Z)/16:0/18:1(11Z)/20:4(5Z,8Z,11Z,14Z)) (SMP0078620); Cardiolipin Biosynthesis CL(18:1(11Z)/16:0/18:1(11Z)/22:5(4Z,7Z,10Z,13Z,16Z)) (SMP0078621); Cardiolipin Biosynthesis CL(18:1(11Z)/16:0/18:1(11Z)/22:5(7Z,10Z,13Z,16Z,19Z)) (SMP0078622); Cardiolipin Biosynthesis CL(18:1(11Z)/16:0/18:1(11Z)/22:6(4Z,7Z,10Z,13Z,16Z,19Z)) (SMP0078623); Cardiolipin Biosynthesis CL(18:1(11Z)/16:0/18:1(9Z)/16:0) (SMP0078624); Cardiolipin Biosynthesis CL(18:1(11Z)/16:0/18:1(9Z)/16:1(9Z)) (SMP0078625); Cardiolipin Biosynthesis CL(18:1(11Z)/16:0/18:1(9Z)/18:0) (SMP0078626); Cardiolipin Biosynthesis CL(18:1(11Z)/16:0/18:1(9Z)/18:1(11Z)) (SMP0078627); Cardiolipin Biosynthesis CL(18:1(11Z)/16:0/18:1(9Z)/18:1(9Z)) (SMP0078628); Cardiolipin Biosynthesis CL(18:1(11Z)/16:0/18:1(9Z)/18:2(9Z,12Z)) (SMP0078629); Cardiolipin Biosynthesis CL(18:1(11Z)/16:0/18:1(9Z)/20:4(5Z,8Z,11Z,14Z)) (SMP0078630); Cardiolipin Biosynthesis CL(18:1(11Z)/16:0/18:1(9Z)/22:5(4Z,7Z,10Z,13Z,16Z)) (SMP0078631); Cardiolipin Biosynthesis CL(18:1(11Z)/16:0/18:1(9Z)/22:5(7Z,10Z,13Z,16Z,19Z)) (SMP0078632); Cardiolipin Biosynthesis CL(18:1(11Z)/16:0/18:1(9Z)/22:6(4Z,7Z,10Z,13Z,16Z,19Z)) (SMP0078633); Cardiolipin Biosynthesis CL(18:1(11Z)/16:0/18:2(9Z,12Z)/16:0) (SMP0078634); Cardiolipin Biosynthesis CL(18:1(11Z)/16:0/18:2(9Z,12Z)/18:1(11Z)) (SMP0078635); Cardiolipin Biosynthesis CL(18:1(11Z)/16:0/18:2(9Z,12Z)/18:1(9Z)) (SMP0078636); Cardiolipin Biosynthesis CL(18:1(11Z)/16:0/18:2(9Z,12Z)/18:2(9Z,12Z)) (SMP0078637); Cardiolipin Biosynthesis CL(18:1(11Z)/16:0/20:4(5Z,8Z,11Z,14Z)/16:0) (SMP0078638); Cardiolipin Biosynthesis CL(18:1(11Z)/16:0/20:4(5Z,8Z,11Z,14Z)/18:1(11Z)) (SMP0078639); Cardiolipin Biosynthesis CL(18:1(11Z)/16:0/20:4(5Z,8Z,11Z,14Z)/18:1(9Z)) (SMP0078640); Cardiolipin Biosynthesis CL(18:1(11Z)/16:0/20:4(5Z,8Z,11Z,14Z)/20:4(5Z,8Z,11Z,14Z)) (SMP0078641); Cardiolipin Biosynthesis CL(18:1(11Z)/16:0/22:5(4Z,7Z,10Z,13Z,16Z)/16:0) (SMP0078642); Cardiolipin Biosynthesis CL(18:1(11Z)/16:0/22:5(4Z,7Z,10Z,13Z,16Z)/18:1(11Z)) (SMP0078643); Cardiolipin Biosynthesis CL(18:1(11Z)/16:0/22:5(4Z,7Z,10Z,13Z,16Z)/18:1(9Z)) (SMP0078644); Cardiolipin Biosynthesis CL(18:1(11Z)/16:0/22:5(4Z,7Z,10Z,13Z,16Z)/22:5(4Z,7Z,10Z,13Z,16Z)) (SMP0078645); Cardiolipin Biosynthesis CL(18:1(11Z)/16:0/22:5(4Z,7Z,10Z,13Z,16Z)/22:5(7Z,10Z,13Z,16Z,19Z)) (SMP0078646); Cardiolipin Biosynthesis CL(18:1(11Z)/16:0/22:5(7Z,10Z,13Z,16Z,19Z)/16:0) (SMP0078647); Cardiolipin Biosynthesis CL(18:1(11Z)/16:0/22:5(7Z,10Z,13Z,16Z,19Z)/18:1(11Z)) (SMP0078648); Cardiolipin Biosynthesis CL(18:1(11Z)/16:0/22:5(7Z,10Z,13Z,16Z,19Z)/18:1(9Z)) (SMP0078649); Cardiolipin Biosynthesis CL(18:1(11Z)/16:0/22:5(7Z,10Z,13Z,16Z,19Z)/22:5(4Z,7Z,10Z,13Z,16Z)) (SMP0078650); Cardiolipin Biosynthesis CL(18:1(11Z)/16:0/22:5(7Z,10Z,13Z,16Z,19Z)/22:5(7Z,10Z,13Z,16Z,19Z)) (SMP0078651); Cardiolipin Biosynthesis CL(18:1(11Z)/16:0/22:6(4Z,7Z,10Z,13Z,16Z,19Z)/16:0) (SMP0078652); Cardiolipin Biosynthesis CL(18:1(11Z)/16:0/22:6(4Z,7Z,10Z,13Z,16Z,19Z)/18:1(11Z)) (SMP0078653); Cardiolipin Biosynthesis CL(18:1(11Z)/16:0/22:6(4Z,7Z,10Z,13Z,16Z,19Z)/18:1(9Z)) (SMP0078654); Cardiolipin Biosynthesis CL(18:1(11Z)/16:0/22:6(4Z,7Z,10Z,13Z,16Z,19Z)/22:6(4Z,7Z,10Z,13Z,16Z,19Z)) (SMP0078655); Cardiolipin Biosynthesis CL(18:1(11Z)/16:1(9Z)/18:1(11Z)/16:1(9Z)) (SMP0078656); Cardiolipin Biosynthesis CL(18:1(11Z)/16:1(9Z)/18:1(11Z)/18:1(11Z)) (SMP0078657); Cardiolipin Biosynthesis CL(18:1(11Z)/16:1(9Z)/18:1(11Z)/18:1(9Z)) (SMP0078658); Cardiolipin Biosynthesis CL(18:1(11Z)/16:1(9Z)/18:1(11Z)/18:2(9Z,12Z)) (SMP0078659); Cardiolipin Biosynthesis CL(18:1(11Z)/16:1(9Z)/18:1(11Z)/20:4(5Z,8Z,11Z,14Z)) (SMP0078660); Cardiolipin Biosynthesis CL(18:1(11Z)/16:1(9Z)/18:1(11Z)/22:5(4Z,7Z,10Z,13Z,16Z)) (SMP0078661); Cardiolipin Biosynthesis CL(18:1(11Z)/16:1(9Z)/18:1(11Z)/22:5(7Z,10Z,13Z,16Z,19Z)) (SMP0078662); Cardiolipin Biosynthesis CL(18:1(11Z)/16:1(9Z)/18:1(11Z)/22:6(4Z,7Z,10Z,13Z,16Z,19Z)) (SMP0078663); Cardiolipin Biosynthesis CL(18:1(11Z)/16:1(9Z)/18:1(9Z)/16:0) (SMP0078664); Cardiolipin Biosynthesis CL(18:1(11Z)/16:1(9Z)/18:1(9Z)/16:1(9Z)) (SMP0078665); Cardiolipin Biosynthesis CL(18:1(11Z)/16:1(9Z)/18:1(9Z)/18:0) (SMP0078666); Cardiolipin Biosynthesis CL(18:1(11Z)/16:1(9Z)/18:1(9Z)/18:1(11Z)) (SMP0078667); Cardiolipin Biosynthesis CL(18:1(11Z)/16:1(9Z)/18:1(9Z)/18:1(9Z)) (SMP0078668); Cardiolipin Biosynthesis CL(18:1(11Z)/16:1(9Z)/18:1(9Z)/18:2(9Z,12Z)) (SMP0078669); Cardiolipin Biosynthesis CL(18:1(11Z)/16:1(9Z)/18:1(9Z)/20:4(5Z,8Z,11Z,14Z)) (SMP0078670); Cardiolipin Biosynthesis CL(18:1(11Z)/16:1(9Z)/18:1(9Z)/22:5(4Z,7Z,10Z,13Z,16Z)) (SMP0078671); Cardiolipin Biosynthesis CL(18:1(11Z)/16:1(9Z)/18:1(9Z)/22:5(7Z,10Z,13Z,16Z,19Z)) (SMP0078672); Cardiolipin Biosynthesis CL(18:1(11Z)/16:1(9Z)/18:1(9Z)/22:6(4Z,7Z,10Z,13Z,16Z,19Z)) (SMP0078673); Cardiolipin Biosynthesis CL(18:1(11Z)/16:1(9Z)/18:2(9Z,12Z)/16:1(9Z)) (SMP0078674); Cardiolipin Biosynthesis CL(18:1(11Z)/16:1(9Z)/18:2(9Z,12Z)/18:1(11Z)) (SMP0078675); Cardiolipin Biosynthesis CL(18:1(11Z)/16:1(9Z)/18:2(9Z,12Z)/18:1(9Z)) (SMP0078676); Cardiolipin Biosynthesis CL(18:1(11Z)/16:1(9Z)/18:2(9Z,12Z)/18:2(9Z,12Z)) (SMP0078677); Cardiolipin Biosynthesis CL(18:1(11Z)/16:1(9Z)/20:4(5Z,8Z,11Z,14Z)/16:1(9Z)) (SMP0078678); Cardiolipin Biosynthesis CL(18:1(11Z)/16:1(9Z)/20:4(5Z,8Z,11Z,14Z)/18:1(11Z)) (SMP0078679); Cardiolipin Biosynthesis CL(18:1(11Z)/16:1(9Z)/20:4(5Z,8Z,11Z,14Z)/18:1(9Z)) (SMP0078680); Cardiolipin Biosynthesis CL(18:1(11Z)/16:1(9Z)/20:4(5Z,8Z,11Z,14Z)/20:4(5Z,8Z,11Z,14Z)) (SMP0078681); Cardiolipin Biosynthesis CL(18:1(11Z)/16:1(9Z)/22:5(4Z,7Z,10Z,13Z,16Z)/16:1(9Z)) (SMP0078682); Cardiolipin Biosynthesis CL(18:1(11Z)/16:1(9Z)/22:5(4Z,7Z,10Z,13Z,16Z)/18:1(11Z)) (SMP0078683); Cardiolipin Biosynthesis CL(18:1(11Z)/16:1(9Z)/22:5(4Z,7Z,10Z,13Z,16Z)/18:1(9Z)) (SMP0078684); Cardiolipin Biosynthesis CL(18:1(11Z)/16:1(9Z)/22:5(4Z,7Z,10Z,13Z,16Z)/22:5(4Z,7Z,10Z,13Z,16Z)) (SMP0078685); Cardiolipin Biosynthesis CL(18:1(11Z)/16:1(9Z)/22:5(4Z,7Z,10Z,13Z,16Z)/22:5(7Z,10Z,13Z,16Z,19Z)) (SMP0078686); Cardiolipin Biosynthesis CL(18:1(11Z)/16:1(9Z)/22:5(7Z,10Z,13Z,16Z,19Z)/16:1(9Z)) (SMP0078687); Cardiolipin Biosynthesis CL(18:1(11Z)/16:1(9Z)/22:5(7Z,10Z,13Z,16Z,19Z)/18:1(11Z)) (SMP0078688); Cardiolipin Biosynthesis CL(18:1(11Z)/16:1(9Z)/22:5(7Z,10Z,13Z,16Z,19Z)/18:1(9Z)) (SMP0078689); Cardiolipin Biosynthesis CL(18:1(11Z)/16:1(9Z)/22:5(7Z,10Z,13Z,16Z,19Z)/22:5(4Z,7Z,10Z,13Z,16Z)) (SMP0078690); Cardiolipin Biosynthesis CL(18:1(11Z)/16:1(9Z)/22:5(7Z,10Z,13Z,16Z,19Z)/22:5(7Z,10Z,13Z,16Z,19Z)) (SMP0078691); Cardiolipin Biosynthesis CL(18:1(11Z)/16:1(9Z)/22:6(4Z,7Z,10Z,13Z,16Z,19Z)/16:1(9Z)) (SMP0078692); Cardiolipin Biosynthesis CL(18:1(11Z)/16:1(9Z)/22:6(4Z,7Z,10Z,13Z,16Z,19Z)/18:1(11Z)) (SMP0078693); Cardiolipin Biosynthesis CL(18:1(11Z)/16:1(9Z)/22:6(4Z,7Z,10Z,13Z,16Z,19Z)/18:1(9Z)) (SMP0078694); Cardiolipin Biosynthesis CL(18:1(11Z)/16:1(9Z)/22:6(4Z,7Z,10Z,13Z,16Z,19Z)/22:6(4Z,7Z,10Z,13Z,16Z,19Z)) (SMP0078695); Cardiolipin Biosynthesis CL(18:1(11Z)/18:0/18:1(11Z)/16:1(9Z)) (SMP0078696); Cardiolipin Biosynthesis CL(18:1(11Z)/18:0/18:1(11Z)/18:0) (SMP0078697); Cardiolipin Biosynthesis CL(18:1(11Z)/18:0/18:1(11Z)/18:1(11Z)) (SMP0078698); Cardiolipin Biosynthesis CL(18:1(11Z)/18:0/18:1(11Z)/18:1(9Z)) (SMP0078699); Cardiolipin Biosynthesis CL(18:1(11Z)/18:0/18:1(11Z)/18:2(9Z,12Z)) (SMP0078700); Cardiolipin Biosynthesis CL(18:1(11Z)/18:0/18:1(11Z)/20:4(5Z,8Z,11Z,14Z)) (SMP0078701); Cardiolipin Biosynthesis CL(18:1(11Z)/18:0/18:1(11Z)/22:5(4Z,7Z,10Z,13Z,16Z)) (SMP0078702); Cardiolipin Biosynthesis CL(18:1(11Z)/18:0/18:1(11Z)/22:5(7Z,10Z,13Z,16Z,19Z)) (SMP0078703); Cardiolipin Biosynthesis CL(18:1(11Z)/18:0/18:1(11Z)/22:6(4Z,7Z,10Z,13Z,16Z,19Z)) (SMP0078704); Cardiolipin Biosynthesis CL(18:1(11Z)/18:0/18:1(9Z)/16:0) (SMP0078705); Cardiolipin Biosynthesis CL(18:1(11Z)/18:0/18:1(9Z)/16:1(9Z)) (SMP0078706); Cardiolipin Biosynthesis CL(18:1(11Z)/18:0/18:1(9Z)/18:0) (SMP0078707); Cardiolipin Biosynthesis CL(18:1(11Z)/18:0/18:1(9Z)/18:1(11Z)) (SMP0078708); Cardiolipin Biosynthesis CL(18:1(11Z)/18:0/18:1(9Z)/18:1(9Z)) (SMP0078709); Cardiolipin Biosynthesis CL(18:1(11Z)/18:0/18:1(9Z)/18:2(9Z,12Z)) (SMP0078710); Cardiolipin Biosynthesis CL(18:1(11Z)/18:0/18:1(9Z)/20:4(5Z,8Z,11Z,14Z)) (SMP0078711); Cardiolipin Biosynthesis CL(18:1(11Z)/18:0/18:1(9Z)/22:5(4Z,7Z,10Z,13Z,16Z)) (SMP0078712); Cardiolipin Biosynthesis CL(18:1(11Z)/18:0/18:1(9Z)/22:5(7Z,10Z,13Z,16Z,19Z)) (SMP0078713); Cardiolipin Biosynthesis CL(18:1(11Z)/18:0/18:1(9Z)/22:6(4Z,7Z,10Z,13Z,16Z,19Z)) (SMP0078714); Cardiolipin Biosynthesis CL(18:1(11Z)/18:0/18:2(9Z,12Z)/18:0) (SMP0078715); Cardiolipin Biosynthesis CL(18:1(11Z)/18:0/18:2(9Z,12Z)/18:1(11Z)) (SMP0078716); Cardiolipin Biosynthesis CL(18:1(11Z)/18:0/18:2(9Z,12Z)/18:1(9Z)) (SMP0078717); Cardiolipin Biosynthesis CL(18:1(11Z)/18:0/18:2(9Z,12Z)/18:2(9Z,12Z)) (SMP0078718); Cardiolipin Biosynthesis CL(18:1(11Z)/18:0/20:4(5Z,8Z,11Z,14Z)/18:0) (SMP0078719); Cardiolipin Biosynthesis CL(18:1(11Z)/18:0/20:4(5Z,8Z,11Z,14Z)/18:1(11Z)) (SMP0078720); Cardiolipin Biosynthesis CL(18:1(11Z)/18:0/20:4(5Z,8Z,11Z,14Z)/18:1(9Z)) (SMP0078721); Cardiolipin Biosynthesis CL(18:1(11Z)/18:0/20:4(5Z,8Z,11Z,14Z)/20:4(5Z,8Z,11Z,14Z)) (SMP0078722); Cardiolipin Biosynthesis CL(18:1(11Z)/18:0/22:5(4Z,7Z,10Z,13Z,16Z)/18:0) (SMP0078723); Cardiolipin Biosynthesis CL(18:1(11Z)/18:0/22:5(4Z,7Z,10Z,13Z,16Z)/18:1(11Z)) (SMP0078724); Cardiolipin Biosynthesis CL(18:1(11Z)/18:0/22:5(4Z,7Z,10Z,13Z,16Z)/18:1(9Z)) (SMP0078725); Cardiolipin Biosynthesis CL(18:1(11Z)/18:0/22:5(4Z,7Z,10Z,13Z,16Z)/22:5(4Z,7Z,10Z,13Z,16Z)) (SMP0078726); Cardiolipin Biosynthesis CL(18:1(11Z)/18:0/22:5(4Z,7Z,10Z,13Z,16Z)/22:5(7Z,10Z,13Z,16Z,19Z)) (SMP0078727); Cardiolipin Biosynthesis CL(18:1(11Z)/18:0/22:5(7Z,10Z,13Z,16Z,19Z)/18:0) (SMP0078728); Cardiolipin Biosynthesis CL(18:1(11Z)/18:0/22:5(7Z,10Z,13Z,16Z,19Z)/18:1(11Z)) (SMP0078729); Cardiolipin Biosynthesis CL(18:1(11Z)/18:0/22:5(7Z,10Z,13Z,16Z,19Z)/18:1(9Z)) (SMP0078730); Cardiolipin Biosynthesis CL(18:1(11Z)/18:0/22:5(7Z,10Z,13Z,16Z,19Z)/22:5(4Z,7Z,10Z,13Z,16Z)) (SMP0078731); Cardiolipin Biosynthesis CL(18:1(11Z)/18:0/22:5(7Z,10Z,13Z,16Z,19Z)/22:5(7Z,10Z,13Z,16Z,19Z)) (SMP0078732); Cardiolipin Biosynthesis CL(18:1(11Z)/18:0/22:6(4Z,7Z,10Z,13Z,16Z,19Z)/18:0) (SMP0078733); Cardiolipin Biosynthesis CL(18:1(11Z)/18:0/22:6(4Z,7Z,10Z,13Z,16Z,19Z)/18:1(11Z)) (SMP0078734); Cardiolipin Biosynthesis CL(18:1(11Z)/18:0/22:6(4Z,7Z,10Z,13Z,16Z,19Z)/18:1(9Z)) (SMP0078735); Cardiolipin Biosynthesis CL(18:1(11Z)/18:0/22:6(4Z,7Z,10Z,13Z,16Z,19Z)/22:6(4Z,7Z,10Z,13Z,16Z,19Z)) (SMP0078736); Cardiolipin Biosynthesis CL(18:1(11Z)/18:1(11Z)/18:1(11Z)/18:1(11Z)) (SMP0078737); Cardiolipin Biosynthesis CL(18:1(11Z)/18:1(11Z)/18:1(11Z)/18:1(9Z)) (SMP0078738); Cardiolipin Biosynthesis CL(18:1(11Z)/18:1(11Z)/18:1(11Z)/18:2(9Z,12Z)) (SMP0078739); Cardiolipin Biosynthesis CL(18:1(11Z)/18:1(11Z)/18:1(11Z)/20:4(5Z,8Z,11Z,14Z)) (SMP0078740); Cardiolipin Biosynthesis CL(18:1(11Z)/18:1(11Z)/18:1(11Z)/22:5(4Z,7Z,10Z,13Z,16Z)) (SMP0078741); Cardiolipin Biosynthesis CL(18:1(11Z)/18:1(11Z)/18:1(11Z)/22:5(7Z,10Z,13Z,16Z,19Z)) (SMP0078742); Cardiolipin Biosynthesis CL(18:1(11Z)/18:1(11Z)/18:1(11Z)/22:6(4Z,7Z,10Z,13Z,16Z,19Z)) (SMP0078743); Cardiolipin Biosynthesis CL(18:1(11Z)/18:1(11Z)/18:1(9Z)/16:0) (SMP0078744); Cardiolipin Biosynthesis CL(18:1(11Z)/18:1(11Z)/18:1(9Z)/16:1(9Z)) (SMP0078745); Cardiolipin Biosynthesis CL(18:1(11Z)/18:1(11Z)/18:1(9Z)/18:0) (SMP0078746); Cardiolipin Biosynthesis CL(18:1(11Z)/18:1(11Z)/18:1(9Z)/18:1(11Z)) (SMP0078747); Cardiolipin Biosynthesis CL(18:1(11Z)/18:1(11Z)/18:1(9Z)/18:1(9Z)) (SMP0078748); Cardiolipin Biosynthesis CL(18:1(11Z)/18:1(11Z)/18:1(9Z)/18:2(9Z,12Z)) (SMP0078749); Cardiolipin Biosynthesis CL(18:1(11Z)/18:1(11Z)/18:1(9Z)/20:4(5Z,8Z,11Z,14Z)) (SMP0078750); Cardiolipin Biosynthesis CL(18:1(11Z)/18:1(11Z)/18:1(9Z)/22:5(4Z,7Z,10Z,13Z,16Z)) (SMP0078751); Cardiolipin Biosynthesis CL(18:1(11Z)/18:1(11Z)/18:1(9Z)/22:5(7Z,10Z,13Z,16Z,19Z)) (SMP0078752); Cardiolipin Biosynthesis CL(18:1(11Z)/18:1(11Z)/18:1(9Z)/22:6(4Z,7Z,10Z,13Z,16Z,19Z)) (SMP0078753); Cardiolipin Biosynthesis CL(18:1(11Z)/18:1(11Z)/18:2(9Z,12Z)/16:0) (SMP0078754); Cardiolipin Biosynthesis CL(18:1(11Z)/18:1(11Z)/18:2(9Z,12Z)/16:1(9Z)) (SMP0078755); Cardiolipin Biosynthesis CL(18:1(11Z)/18:1(11Z)/18:2(9Z,12Z)/18:0) (SMP0078756); Cardiolipin Biosynthesis CL(18:1(11Z)/18:1(11Z)/18:2(9Z,12Z)/18:1(11Z)) (SMP0078757); Cardiolipin Biosynthesis CL(18:1(11Z)/18:1(11Z)/18:2(9Z,12Z)/18:1(9Z)) (SMP0078758); Cardiolipin Biosynthesis CL(18:1(11Z)/18:1(11Z)/18:2(9Z,12Z)/18:2(9Z,12Z)) (SMP0078759); Cardiolipin Biosynthesis CL(18:1(11Z)/18:1(11Z)/18:2(9Z,12Z)/20:4(5Z,8Z,11Z,14Z)) (SMP0078760); Cardiolipin Biosynthesis CL(18:1(11Z)/18:1(11Z)/18:2(9Z,12Z)/22:5(4Z,7Z,10Z,13Z,16Z)) (SMP0078761); Cardiolipin Biosynthesis CL(18:1(11Z)/18:1(11Z)/18:2(9Z,12Z)/22:5(7Z,10Z,13Z,16Z,19Z)) (SMP0078762); Cardiolipin Biosynthesis CL(18:1(11Z)/18:1(11Z)/18:2(9Z,12Z)/22:6(4Z,7Z,10Z,13Z,16Z,19Z)) (SMP0078763); Cardiolipin Biosynthesis CL(18:1(11Z)/18:1(11Z)/20:4(5Z,8Z,11Z,14Z)/16:0) (SMP0078764); Cardiolipin Biosynthesis CL(18:1(11Z)/18:1(11Z)/20:4(5Z,8Z,11Z,14Z)/16:1(9Z)) (SMP0078765); Cardiolipin Biosynthesis CL(18:1(11Z)/18:1(11Z)/20:4(5Z,8Z,11Z,14Z)/18:0) (SMP0078766); Cardiolipin Biosynthesis CL(18:1(11Z)/18:1(11Z)/20:4(5Z,8Z,11Z,14Z)/18:1(11Z)) (SMP0078767); Cardiolipin Biosynthesis CL(18:1(11Z)/18:1(11Z)/20:4(5Z,8Z,11Z,14Z)/18:1(9Z)) (SMP0078768); Cardiolipin Biosynthesis CL(18:1(11Z)/18:1(11Z)/20:4(5Z,8Z,11Z,14Z)/18:2(9Z,12Z)) (SMP0078769); Cardiolipin Biosynthesis CL(18:1(11Z)/18:1(11Z)/20:4(5Z,8Z,11Z,14Z)/20:4(5Z,8Z,11Z,14Z)) (SMP0078770); Cardiolipin Biosynthesis CL(18:1(11Z)/18:1(11Z)/20:4(5Z,8Z,11Z,14Z)/22:5(4Z,7Z,10Z,13Z,16Z)) (SMP0078771); Cardiolipin Biosynthesis CL(18:1(11Z)/18:1(11Z)/20:4(5Z,8Z,11Z,14Z)/22:5(7Z,10Z,13Z,16Z,19Z)) (SMP0078772); Cardiolipin Biosynthesis CL(18:1(11Z)/18:1(11Z)/20:4(5Z,8Z,11Z,14Z)/22:6(4Z,7Z,10Z,13Z,16Z,19Z)) (SMP0078773); Cardiolipin Biosynthesis CL(18:1(11Z)/18:1(11Z)/22:5(4Z,7Z,10Z,13Z,16Z)/16:0) (SMP0078774); Cardiolipin Biosynthesis CL(18:1(11Z)/18:1(11Z)/22:5(4Z,7Z,10Z,13Z,16Z)/16:1(9Z)) (SMP0078775); Cardiolipin Biosynthesis CL(18:1(11Z)/18:1(11Z)/22:5(4Z,7Z,10Z,13Z,16Z)/18:0) (SMP0078776); Cardiolipin Biosynthesis CL(18:1(11Z)/18:1(11Z)/22:5(4Z,7Z,10Z,13Z,16Z)/18:1(11Z)) (SMP0078777); Cardiolipin Biosynthesis CL(18:1(11Z)/18:1(11Z)/22:5(4Z,7Z,10Z,13Z,16Z)/18:1(9Z)) (SMP0078778); Cardiolipin Biosynthesis CL(18:1(11Z)/18:1(11Z)/22:5(4Z,7Z,10Z,13Z,16Z)/18:2(9Z,12Z)) (SMP0078779); Cardiolipin Biosynthesis CL(18:1(11Z)/18:1(11Z)/22:5(4Z,7Z,10Z,13Z,16Z)/20:4(5Z,8Z,11Z,14Z)) (SMP0078780); Cardiolipin Biosynthesis CL(18:1(11Z)/18:1(11Z)/22:5(4Z,7Z,10Z,13Z,16Z)/22:5(4Z,7Z,10Z,13Z,16Z)) (SMP0078781); Cardiolipin Biosynthesis CL(18:1(11Z)/18:1(11Z)/22:5(4Z,7Z,10Z,13Z,16Z)/22:5(7Z,10Z,13Z,16Z,19Z)) (SMP0078782); Cardiolipin Biosynthesis CL(18:1(11Z)/18:1(11Z)/22:5(4Z,7Z,10Z,13Z,16Z)/22:6(4Z,7Z,10Z,13Z,16Z,19Z)) (SMP0078783); Cardiolipin Biosynthesis CL(18:1(11Z)/18:1(11Z)/22:5(7Z,10Z,13Z,16Z,19Z)/16:0) (SMP0078784); Cardiolipin Biosynthesis CL(18:1(11Z)/18:1(11Z)/22:5(7Z,10Z,13Z,16Z,19Z)/16:1(9Z)) (SMP0078785); Cardiolipin Biosynthesis CL(18:1(11Z)/18:1(11Z)/22:5(7Z,10Z,13Z,16Z,19Z)/18:0) (SMP0078786); Cardiolipin Biosynthesis CL(18:1(11Z)/18:1(11Z)/22:5(7Z,10Z,13Z,16Z,19Z)/18:1(11Z)) (SMP0078787); Cardiolipin Biosynthesis CL(18:1(11Z)/18:1(11Z)/22:5(7Z,10Z,13Z,16Z,19Z)/18:1(9Z)) (SMP0078788); Cardiolipin Biosynthesis CL(18:1(11Z)/18:1(11Z)/22:5(7Z,10Z,13Z,16Z,19Z)/18:2(9Z,12Z)) (SMP0078789); Cardiolipin Biosynthesis CL(18:1(11Z)/18:1(11Z)/22:5(7Z,10Z,13Z,16Z,19Z)/20:4(5Z,8Z,11Z,14Z)) (SMP0078790); Cardiolipin Biosynthesis CL(18:1(11Z)/18:1(11Z)/22:5(7Z,10Z,13Z,16Z,19Z)/22:5(4Z,7Z,10Z,13Z,16Z)) (SMP0078791); Cardiolipin Biosynthesis CL(18:1(11Z)/18:1(11Z)/22:5(7Z,10Z,13Z,16Z,19Z)/22:5(7Z,10Z,13Z,16Z,19Z)) (SMP0078792); Cardiolipin Biosynthesis CL(18:1(11Z)/18:1(11Z)/22:5(7Z,10Z,13Z,16Z,19Z)/22:6(4Z,7Z,10Z,13Z,16Z,19Z)) (SMP0078793); Cardiolipin Biosynthesis CL(18:1(11Z)/18:1(11Z)/22:6(4Z,7Z,10Z,13Z,16Z,19Z)/16:0) (SMP0078794); Cardiolipin Biosynthesis CL(18:1(11Z)/18:1(11Z)/22:6(4Z,7Z,10Z,13Z,16Z,19Z)/16:1(9Z)) (SMP0078795); Cardiolipin Biosynthesis CL(18:1(11Z)/18:1(11Z)/22:6(4Z,7Z,10Z,13Z,16Z,19Z)/18:0) (SMP0078796); Cardiolipin Biosynthesis CL(18:1(11Z)/18:1(11Z)/22:6(4Z,7Z,10Z,13Z,16Z,19Z)/18:1(11Z)) (SMP0078797); Cardiolipin Biosynthesis CL(18:1(11Z)/18:1(11Z)/22:6(4Z,7Z,10Z,13Z,16Z,19Z)/18:1(9Z)) (SMP0078798); Cardiolipin Biosynthesis CL(18:1(11Z)/18:1(11Z)/22:6(4Z,7Z,10Z,13Z,16Z,19Z)/18:2(9Z,12Z)) (SMP0078799); Cardiolipin Biosynthesis CL(18:1(11Z)/18:1(11Z)/22:6(4Z,7Z,10Z,13Z,16Z,19Z)/20:4(5Z,8Z,11Z,14Z)) (SMP0078800); Cardiolipin Biosynthesis CL(18:1(11Z)/18:1(11Z)/22:6(4Z,7Z,10Z,13Z,16Z,19Z)/22:5(4Z,7Z,10Z,13Z,16Z)) (SMP0078801); Cardiolipin Biosynthesis CL(18:1(11Z)/18:1(11Z)/22:6(4Z,7Z,10Z,13Z,16Z,19Z)/22:5(7Z,10Z,13Z,16Z,19Z)) (SMP0078802); Cardiolipin Biosynthesis CL(18:1(11Z)/18:1(11Z)/22:6(4Z,7Z,10Z,13Z,16Z,19Z)/22:6(4Z,7Z,10Z,13Z,16Z,19Z)) (SMP0078803); Cardiolipin Biosynthesis CL(18:1(11Z)/18:1(9Z)/18:1(11Z)/18:1(9Z)) (SMP0078804); Cardiolipin Biosynthesis CL(18:1(11Z)/18:1(9Z)/18:1(11Z)/18:2(9Z,12Z)) (SMP0078805); Cardiolipin Biosynthesis CL(18:1(11Z)/18:1(9Z)/18:1(11Z)/20:4(5Z,8Z,11Z,14Z)) (SMP0078806); Cardiolipin Biosynthesis CL(18:1(11Z)/18:1(9Z)/18:1(11Z)/22:5(4Z,7Z,10Z,13Z,16Z)) (SMP0078807); Cardiolipin Biosynthesis CL(18:1(11Z)/18:1(9Z)/18:1(11Z)/22:5(7Z,10Z,13Z,16Z,19Z)) (SMP0078808); Cardiolipin Biosynthesis CL(18:1(11Z)/18:1(9Z)/18:1(11Z)/22:6(4Z,7Z,10Z,13Z,16Z,19Z)) (SMP0078809); Cardiolipin Biosynthesis CL(18:1(11Z)/18:1(9Z)/18:1(9Z)/16:0) (SMP0078810); Cardiolipin Biosynthesis CL(18:1(11Z)/18:1(9Z)/18:1(9Z)/16:1(9Z)) (SMP0078811); Cardiolipin Biosynthesis CL(18:1(11Z)/18:1(9Z)/18:1(9Z)/18:0) (SMP0078812); Cardiolipin Biosynthesis CL(18:1(11Z)/18:1(9Z)/18:1(9Z)/18:1(11Z)) (SMP0078813); Cardiolipin Biosynthesis CL(18:1(11Z)/18:1(9Z)/18:1(9Z)/18:1(9Z)) (SMP0078814); Cardiolipin Biosynthesis CL(18:1(11Z)/18:1(9Z)/18:1(9Z)/18:2(9Z,12Z)) (SMP0078815); Cardiolipin Biosynthesis CL(18:1(11Z)/18:1(9Z)/18:1(9Z)/20:4(5Z,8Z,11Z,14Z)) (SMP0078816); Cardiolipin Biosynthesis CL(18:1(11Z)/18:1(9Z)/18:1(9Z)/22:5(4Z,7Z,10Z,13Z,16Z)) (SMP0078817); Cardiolipin Biosynthesis CL(18:1(11Z)/18:1(9Z)/18:1(9Z)/22:5(7Z,10Z,13Z,16Z,19Z)) (SMP0078818); Cardiolipin Biosynthesis CL(18:1(11Z)/18:1(9Z)/18:1(9Z)/22:6(4Z,7Z,10Z,13Z,16Z,19Z)) (SMP0078819); Cardiolipin Biosynthesis CL(18:1(11Z)/18:1(9Z)/18:2(9Z,12Z)/16:0) (SMP0078820); Cardiolipin Biosynthesis CL(18:1(11Z)/18:1(9Z)/18:2(9Z,12Z)/16:1(9Z)) (SMP0078821); Cardiolipin Biosynthesis CL(18:1(11Z)/18:1(9Z)/18:2(9Z,12Z)/18:0) (SMP0078822); Cardiolipin Biosynthesis CL(18:1(11Z)/18:1(9Z)/18:2(9Z,12Z)/18:1(11Z)) (SMP0078823); Cardiolipin Biosynthesis CL(18:1(11Z)/18:1(9Z)/18:2(9Z,12Z)/18:1(9Z)) (SMP0078824); Cardiolipin Biosynthesis CL(18:1(11Z)/18:1(9Z)/18:2(9Z,12Z)/18:2(9Z,12Z)) (SMP0078825); Cardiolipin Biosynthesis CL(18:1(11Z)/18:1(9Z)/18:2(9Z,12Z)/20:4(5Z,8Z,11Z,14Z)) (SMP0078826); Cardiolipin Biosynthesis CL(18:1(11Z)/18:1(9Z)/18:2(9Z,12Z)/22:5(4Z,7Z,10Z,13Z,16Z)) (SMP0078827); Cardiolipin Biosynthesis CL(18:1(11Z)/18:1(9Z)/18:2(9Z,12Z)/22:5(7Z,10Z,13Z,16Z,19Z)) (SMP0078828); Cardiolipin Biosynthesis CL(18:1(11Z)/18:1(9Z)/18:2(9Z,12Z)/22:6(4Z,7Z,10Z,13Z,16Z,19Z)) (SMP0078829); Cardiolipin Biosynthesis CL(18:1(11Z)/18:1(9Z)/20:4(5Z,8Z,11Z,14Z)/16:0) (SMP0078830); Cardiolipin Biosynthesis CL(18:1(11Z)/18:1(9Z)/20:4(5Z,8Z,11Z,14Z)/16:1(9Z)) (SMP0078831)

Protein: Phosphatidate cytidylyltransferase 2 (gene CDS2, UniProt A0JNC1, BMDBP00079) (part 7 of 16)